# KCNH4-KCNH8 complex

Organism: Homo sapiens
Source: CORUM
Cell line: Xenopus oocytes
Purification: experimental knowledge based
Reference: PMID 12890647

Elk (KCNH3, KCNH4, KCNH8) channel subunits are able to form heterotetramers with other members of the Elk family but not with members of the Eag or Erg family.

Subunits (2):
- KCNH4 (potassium voltage-gated channel subfamily H member 4): Voltage-gated delayed rectifier potassium channel KCNH4
- KCNH8 (potassium voltage-gated channel subfamily H member 8): Voltage-gated delayed rectifier potassium channel KCNH8

Synonyms: ELK1-ELK3 complex
Functions: voltage-gated potassium channel activity; potassium ion transmembrane transport
